# LexA regulon

Organism: Azoarcus sp. EbN1
Source: RegPrecise 3
Regulator type: Transcription factor
Regulation mode: repressor
Size: 4 genes in 1 operons
Method: comparative genomics reconstruction; positions are relative to the first gene's start codon

Regulated operons:
- lexA-imuA-imuB-dnaE2. Site: ATGTGTATAAATATACAGCA at -82 (score 5.7). Genes: lexA (ebA3086): SOS-response repressor and protease LexA (EC 3.4.21.88); imuA (ebA3084): Predicted RecA/RadA recombinase; imuB (ebA3079): DNA polymerase-like protein PA0670; dnaE2 (ebA3077): DNA polymerase III alpha subunit (EC 2.7.7.7).

Biological process: SOS response
Effector: DNA damage
Regulator family: LexA
Regulator locus tag: ebA3086
Regulog: LexA - Various betaproteobacteria
